Pathway: CTP biosynthesis via de novo pathway
Organism: Mycobacterium sp. (strain JLS)

Class: Pyrimidine metabolism

Sub-pathway: UDP from UMP (UMPK route)
Step 1 of 1: Uridylate kinase, gene pyrH (Mjls_1984), UniProt A3PXZ4, EC 2.7.4.22
  UMP + ATP = UDP + ADP [RHEA:24400]
  Regulation: Inhibited by UTP.
  Location: Cytoplasm
  Function: Catalyzes the reversible phosphorylation of UMP to UDP.
  Evidence for the pathway: by sequence model

Sub-pathway: CTP from UDP
Step 2 of 2: CTP synthase, gene pyrG (Mjls_2959), UniProt A3Q0R1, EC 6.3.4.2
  UTP + L-glutamine + ATP + H2O = CTP + L-glutamate + ADP + phosphate + 2 H(+) [RHEA:26426]
  L-glutamine + H2O = L-glutamate + NH4(+) [RHEA:15889]
  UTP + NH4(+) + ATP = CTP + ADP + phosphate + 2 H(+) [RHEA:16597]
  Regulation: Allosterically activated by GTP, when glutamine is the substrate; GTP has no effect on the reaction when ammonia is the substrate. The allosteric effector GTP functions by stabilizing the protein conformation that binds the tetrahedral intermediate(s) formed during glutamine hydrolysis. Inhibited by the product CTP, via allosteric rather than competitive inhibition.
  Evidence for the pathway: by sequence model
